Curated chemical-gene interactions, Comparative Toxicogenomics Database
Organism: Rattus norvegicus

Interactions in context:
- the compound inhibits the reaction [Doxorubicin results in increased expression of CASP3 protein] (PMID 33882726)
- the compound inhibits the reaction [Doxorubicin results in increased expression of IL6 protein] (PMID 33882726)
- the compound inhibits the reaction [Doxorubicin results in increased expression of TNF protein] (PMID 33882726)
- the compound inhibits the reaction [Doxorubicin results in increased expression of TNNI3 protein] (PMID 33882726)

Effects on cell and tissue processes:
- the compound inhibits the reaction [Doxorubicin results in increased apoptotic process], in Heart (PMID 33882726)
- the compound inhibits the reaction [Doxorubicin affects cell volume homeostasis], in Heart (PMID 33882726)
- the compound inhibits the reaction [[Doxorubicin results in increased detection of oxidative stress] which results in increased abundance of Malondialdehyde], in Serum (PMID 33882726)
- the compound inhibits the reaction [[Doxorubicin results in increased detection of oxidative stress] which results in increased abundance of Malondialdehyde], in Myocardium (PMID 33882726)
- the compound inhibits the reaction [Doxorubicin results in increased leukocyte migration involved in inflammatory response], in Heart (PMID 33882726)
- the compound inhibits the reaction [Doxorubicin results in increased necrotic cell death], in Heart (PMID 33882726)
- the compound affects the reaction [Doxorubicin affects regulation of blood pressure], in Cardiovascular System (PMID 33882726)

Compound: alamandine (MeSH C581752)
